Pax2 (MGI:MGI:97486)
GO-CAM causal activity model. Organism: Mus musculus.

Annotated activities:
- Pax2 has DNA binding [PMID 12756174]
- Pax2 has DNA-binding transcription factor activity [PMID 10197584]
- Pax2 acts causally upstream of or within ureter morphogenesis [PMID 21731775]
- Pax2 acts causally upstream of or within urogenital system development (results in development of paramesonephric duct) [PMID 8575306]
- Pax2 acts causally upstream of or within cell fate determination (occurs in optic cup; results in determination of pigmented epithelial cell) [PMID 12756174]
- Pax2 acts causally upstream of or within camera-type eye development (results in development of optic cup) [PMID 12756174]
- Pax2 acts causally upstream of or within regulation of programmed cell death [PMID 16672320]
- Pax2 acts causally upstream of or within cochlea morphogenesis [PMID 16916509]
- Pax2 acts causally upstream of or within mesenchymal to epithelial transition (occurs in metanephros) [PMID 8575306]
- Pax2 acts causally upstream of or within ureteric bud development (results in development of ureteric bud) [PMID 16018995]
- Pax2 acts causally upstream of or within inner ear morphogenesis [PMID 16916509]
- Pax2 acts causally upstream of or within metanephros development (results in development of metanephros) [PMID 8575306]
- Pax2 acts causally upstream of or within positive regulation of transcription by RNA polymerase II (input Robo3) [PMID 12200151]
- Pax2 acts causally upstream of or within mesenchymal to epithelial transition (occurs in mesonephric tubule) [PMID 8575306]
- Pax2 acts causally upstream of or within kidney development (results in development of nephron) [PMID 16672320]
- Pax2 acts causally upstream of or within negative regulation of transcription by RNA polymerase II [PMID 15905411]
- Pax2 acts causally upstream of or within kidney development (results in development of metanephros) [PMID 16672320]
- Pax2 acts causally upstream of or within mesonephros development (results in development of mesonephric tubule) [PMID 8575306]
- Pax2 acts causally upstream of or within metanephros development (results in development of pronephros) [PMID 12435636]
- Pax2 acts causally upstream of or within negative regulation of programmed cell death [PMID 16672320]
- Pax2 acts causally upstream of or within branching involved in ureteric bud morphogenesis [PMID 16672320]
- Pax2 acts causally upstream of or within urogenital system development (results in development of nephric duct) [PMID 8575306]
- Pax2 has protein binding; input Rb1 [PMID 12200151]
Other statements:
- Pax2 (located in nucleus (part of future spinal cord)) [PMID 10536059]
- Pax2 (located in nucleus (part of spinal cord)) [PMID 10536059]
- Pax2 (part of transcription regulator complex) [PMID 10197584]